A KEGG ortholog group

## Diseases
* Anterior segment dysgenesis (H01159)
* Cataract (H01202)

## Functional classification
* KEGG Orthology (KO) > Brite Hierarchies > Protein families: genetic information processing > Transcription factors
* Transcription factors > Eukaryotic type > Helix-turn-helix > Homeo domain Paired-related

The ortholog described above: paired-like homeodomain transcription factor 3
KEGG ortholog K09357
Symbol: PITX3

## Genes in model organisms
* Homo sapiens (human): PITX3
* Mus musculus (house mouse): Pitx3
* Rattus norvegicus (rat): Pitx3
* Danio rerio (zebrafish): pitx3

## References
* Messmer K et al. Induction of tyrosine hydroxylase expression by the transcription factor Pitx3. Int J Dev Neurosci 25:29-37 (2007) PMID:17184956
